Curated chemical-gene interactions, Comparative Toxicogenomics Database
Organism: Homo sapiens

The compound results in increased expression of mRNA:
- GADD45A (PMID 26867644)

Interactions in context:
- the compound binds to and results in decreased activity of AR protein (PMID 20226658)
- Acetylcysteine inhibits the reaction [the compound results in increased expression of DDIT3 mRNA] (PMID 26867644)
- Acetylcysteine inhibits the reaction [the compound results in increased expression of GADD45A mRNA] (PMID 26867644)

Effects on cell and tissue processes:
- Acetylcysteine inhibits the reaction [the compound results in increased positive regulation of cell death], in Melanocytes, Cells, Cultured (PMID 26867644)
- the compound results in increased positive regulation of cell death, in Melanocytes, Cells, Cultured (PMID 26867644)
- Acetylcysteine inhibits the reaction [the compound results in increased positive regulation of reactive oxygen species biosynthetic process], in Melanocytes, Cells, Cultured (PMID 26867644)
- the compound results in increased positive regulation of reactive oxygen species biosynthetic process, in Melanocytes, Cells, Cultured (PMID 26867644)

Compound: raspberry ketone (MeSH C035522)
